L-citrulline degradation

Organism: Arabidopsis thaliana
Source: AraCyc 15.0

Identifier: CITRULLINE-DEG-PWY
Pathway class: Other Amino Acid Degradation
Evidence: experimental
References: PMID 8278506, 10561504, 8914525, 10987149, 11575720

Summary:
General background: The citrulline degradation pathway is widely distributed among prokaryotic organisms but occurs also in eukaryotic organisms, often associated with the degradation of arginine into citrulline (e.g. L-arginine degradation VI (arginase 2 pathway)).

About the pathway: The enzymes of this pathway, as well as arginine deiminase, have also been found in Arabidopsis thaliana, and it was shown that Arabidopsis chloroplasts can metabolize arginine and citrulline all the way to CO2. However, since Arabidopsis rarely encounters exogenous citrulline, it is thought that in this organism the pathway may serve as a means for extracting nitrogen from endogenous sources [PMID 8278506]. 

Organisms that employ this pathway use the enzyme ornithine carbamoyltransferase to convert L-citrulline to L-ornithine and carbamoyl phosphate. The latter is then broken into ammonia and CO2 in an ATP-forming reaction, catalyzed by the enzyme carbamate kinase. The ornithine carbamoyltransferase (OTC) has been identified from a T-DNA-tagged mutant of Arabidopsis and has been shown to be encoded by a gene that overlaps with another, unrelated gene (AUL1), one of the rare cases of gene convergence observed in Arabidopsis [PMID 10561504]. Ornithine carbamoyltransferase has also been cloned from other plant sources such as Pisum sativum [PMID 8914525] and Canavalia lineata [PMID 10987149] [PMID 11575720].

Reactions in order:
1. H+ + L-citrulline + phosphate <=> L-ornithine + carbamoyl phosphate (EC 2.1.3.3; ORNCARBAMTRANSFER-RXN)
   enzyme: ornithine carbamoyltransferase, encoded by OTC (AT1G75330.1); evidence: experimental, PMID 10561504
   enzyme: ornithine carbamoyltransferase, gene not recorded; located in mitochondrion; evidence: experimental, PMID 15273293. Note: The glycine-dependent conversion of ornithine to citrulline was detected in highly purified Arabidopsis leaf mitochondria [PMID 15273292]. It was also found that the product citrulline was exported outside of mitochondria indicating of the presence of a mitochondrial citrulline transporter.
2. 2 H+ + carbamoyl phosphate + ADP <=> ammonium + CO2 + ATP (EC 2.7.2.2; CARBAMATE-KINASE-RXN)
   enzyme: carbamate kinase, gene not recorded; located in chloroplast; evidence: experimental, PMID 8278506. Note: A carbamate kinase activity was detected in an in vitro assay using purified Arabidopsis chloroplasts [PMID 8278506].

Genes (1): OTC
